Candidate Homo sapiens genes, from OCR of the figure and alias matching: SMC3, RAD21, SMAD4, SKP2, MYC, BUB1, BUB3, PCNA, CDK7, CDK2, CDC6, E2F1
Candidate Mus musculus genes, from OCR of the figure and alias matching: Smc3, Rad21, Smad4, tp, Skp2, Esp1, Myc, Bub1, Bub3, Pcna, Cdk7, Cdk2, Cdc6, rh, E2f1

Caption: Detailed molecular network of pathways of the cell cycle (Kyoto Encyclopedia of Genes and Genomes ID, has04110). Red genes are the significant genes involved in the pathway. G1, G1 phase; S, S phase; G2, G2 phase; M, mitotic phase.
Paper: Analysis of salivary microRNA expression profiles and identification of novel biomarkers in esophageal cancer. Jiang Du, et al. Oncol Lett. 2017 Aug;14(2):1387-1394. PMC5529882, F3
Pathway figure: Detailed molecular network of pathways of the cell cycle (Kyoto Encyclopedia of Genes and Genomes ID, has04110)
